MNXR127532: palmitoyl-CoA hydrolase

Reaction: 4,8-dimethylnonanoyl-CoA + H2O = 4,8-dimethylnonanoate + H(+) + CoA
Mass and charge balanced.
EC numbers: 3.1.2.2 (palmitoyl-CoA hydrolase)

The same reaction in each source database:
- Rhea 40223: 4,8-dimethylnonanoyl-CoA + H2O = 4,8-dimethylnonanoate + CoA + H(+)
- SABIO-RK 6614: H2O + 4,8-Dimethylnonanoyl-CoA = Coenzyme A + 4,8-Dimethylnonanoate
